Pathway: UMP biosynthesis via de novo pathway
Organism: Pisum sativum (Garden pea) (Lathyrus oleraceus)

Class: Pyrimidine metabolism

Sub-pathway: (S)-dihydroorotate from bicarbonate
Step 2 of 3: Aspartate carbamoyltransferase 1, chloroplastic, gene PYRB1, UniProt Q43086, EC 2.1.3.2
  carbamoyl phosphate + L-aspartate = N-carbamoyl-L-aspartate + phosphate + H(+) [RHEA:20013]
  Regulation: Feedback inhibited by UMP.
  Location: Plastid, chloroplast
  Function: Catalyzes the condensation of carbamoyl phosphate and aspartate to form carbamoyl aspartate and inorganic phosphate, the committed step in the de novo pyrimidine nucleotide biosynthesis pathway.
  Evidence for the pathway: by similarity
Step 2 of 3: Aspartate carbamoyltransferase 2, chloroplastic, gene PYRB2, UniProt Q43087, EC 2.1.3.2
  carbamoyl phosphate + L-aspartate = N-carbamoyl-L-aspartate + phosphate + H(+) [RHEA:20013]
  Regulation: Feedback inhibited by UMP.
  Location: Plastid, chloroplast
  Evidence for the pathway: by similarity
Step 2 of 3: Aspartate carbamoyltransferase 3, chloroplastic, gene PYRB3, UniProt Q43064, EC 2.1.3.2
  carbamoyl phosphate + L-aspartate = N-carbamoyl-L-aspartate + phosphate + H(+) [RHEA:20013]
  Regulation: Feedback inhibited by UMP.
  Location: Plastid, chloroplast
  Evidence for the pathway: by similarity
